Reaction: NADH + H(+) + p-cumate + O2 = (2R,3S)-2,3-dihydroxy-2,3-dihydro-p-cumate + NAD(+)
Mass and charge balanced.

The same reaction in each source database:
- KEGG: p-Cumate + Oxygen + NADH + H+ <=> cis-2,3-Dihydroxy-2,3-dihydro-p-cumate + NAD+
- MetaCyc: H+ + p-cumate + NADH + dioxygen => (2R,3S)-2,3-dihydroxy-2,3-dihydro-p-cumate + NAD+
- Rhea: p-cumate + NADH + O2 + H(+) = (2R,3S)-2,3-dihydroxy-2,3-dihydro-p-cumate + NAD(+)
- ModelSEED: NADH + O2 + H+ + p-Cumate = NAD + cis-2,3-Dihydroxy-2,3-dihydro-p-cumate

Names: 4-isopropylbenzoate:oxygen 2,3-oxidoreductase; R05247; p-cumate 2,3-dioxygenase
EC numbers: 1.13.11.-; 1.14.12.-; 1.14.12.25 (p-cumate 2,3-dioxygenase)
Source identifiers: KEGG R05247, MetaCyc RXN-664, Rhea 42344, ModelSEED rxn03561
MetaNetX MNXR109422
